violaxanthin, antheraxanthin and zeaxanthin interconversion

Organisms with evidence: Arabidopsis thaliana col, Capsicum annuum, Chlamydomonas reinhardtii, Lactuca sativa romaine, Nicotiana plumbaginifolia, Solanum lycopersicum, Solanum tuberosum, Xanthophyllomyces dendrorhous
Source: MetaCyc

Reactions in order:
1. antheraxanthin + L-ascorbate => zeaxanthin + L-dehydro-ascorbate + H2O (EC 1.10.99.3; RXN-7985)
   enzyme: antheraxanthin de-epoxidase [Lactuca sativa], encoded by VDE1 (Q40251); inhibited by L-dithiothreitol; located in chloroplast thylakoid
   enzyme: antheraxanthin deepoxidase [Arabidopsis thaliana], encoded by NPQ1 (At1g08550)
   follows step 2
2. zeaxanthin + 2 reduced ferredoxin [iron-sulfur] cluster + 2 H+ + oxygen => antheraxanthin + 2 oxidized ferredoxin [iron-sulfur] cluster + H2O (EC 1.14.13.90; RXN-7978)
   enzyme: zeaxanthin epoxidase [Solanum tuberosum], encoded by ZEP (Q3HNF5)
   enzyme: zeaxanthin epoxidase [Solanum lycopersicum], encoded by ZE (A5JV19)
   enzyme: zeaxanthin epoxidase [Nicotiana plumbaginifolia], encoded by ABA2 (Q40412); located in chloroplast
   enzyme: zeaxanthin epoxidase [Capsicum annuum], encoded by ABA2 (Q96375); located in chloroplast
   enzyme: zeaxanthin epoxidase [Chlamydomonas reinhardtii], encoded by NPQ2 (Q84U73)
   enzyme: zeaxanthin epoxidase [Arabidopsis thaliana], encoded by ABA1 (At5g67030)
3. antheraxanthin + 2 reduced ferredoxin [iron-sulfur] cluster + 2 H+ + oxygen => violaxanthin + 2 oxidized ferredoxin [iron-sulfur] cluster + H2O (EC 1.14.13.90; RXN-7979)
   enzyme: antheraxanthin epoxidase [Chlamydomonas reinhardtii], encoded by NPQ2 (Q84U73)
   enzyme: antheraxanthin epoxidase [Arabidopsis thaliana], encoded by ABA1 (At5g67030)
   enzyme: antheraxanthin epoxidase [Nicotiana plumbaginifolia], encoded by ABA2 (Q40412); located in chloroplast
   enzyme: antheraxanthin epoxidase [Capsicum annuum], encoded by ABA2 (Q96375); located in chloroplast
   follows step 4
4. violaxanthin + L-ascorbate => antheraxanthin + L-dehydro-ascorbate + H2O (EC 1.10.99.3; RXN-7984)
   enzyme: violaxanthin de-epoxidase [Nicotiana tabacum], encoded by VDE1 (Q40593)
   enzyme: violaxanthin de-epoxidase [Solanum lycopersicum], encoded by VDE (C0KZ34)
   enzyme: violaxanthin de-epoxidase [Lactuca sativa], encoded by VDE1 (Q40251); inhibited by L-dithiothreitol; located in chloroplast thylakoid
   enzyme: violaxanthin deepoxidase [Arabidopsis thaliana], encoded by NPQ1 (At1g08550)

Genes (8): VDE1, NPQ1, ZEP, ZE, ABA2, NPQ2, ABA1, VDE

Identifier: PWY-5945
Synonyms: xanthophyll cycle; VAZ cycle; violaxanthin, antheraxanthin and zeaxanthin cycle
Pathway class: C40 Carotenoid Biosynthesis; Metabolite Interconversion
Part of: superpathway of carotenoid biosynthesis in plants
Expected taxonomic range: Fungi; Rhodophyta; Cyanobacteriota; Viridiplantae
References: PMID 8444169, 15012246, 12232210, 8485401, 1885603, 10205893, 11779861

Summary:
General Background

Carotenoids with cyclic ends are integral constituents of plants, algae and cyanobacteria photosynthetic reaction centers [Goodwin80, Young93]. Animals, including humans, cannot synthesize carotenoids, although they are an essential source of retinoids and vitamin A. These isoprenoids pigments are lipid-soluble and are involved in a variety of functions including: protection against photooxidative stress through energy-dissipation of excess light absorbed by the antenna pigments; light-harvest for photosynthesis; the prominent lutein, as well as zeaxanthin, are involved in the reduction of cataract and macular degeneration; others are exploited as coloring agents in flowers and fruits to attract pollinators (and in industry as food colorant) and agents of seed dispersal; finally they are precursors for the plant growth hormone abscisic acid and vitamin A (for a succinct review of the applications of carotenoids, see [PMID 15012246]).

Carotenoids are C40 isoprenoids which consist of eight isoprene units and can be divided in two major groups: carotene and xanthophylls. Carotenes are linear or cyclized hydrocarbons such as lycopene, α-carotene and β-carotene. Xanthophylls are oxygenated derivatives (epoxy, keto or hydroxyl groups) of carotenes; for example: lutein, zeaxanthin. The carotenoid composition varies from species to species; the concentration and composition of xanthophylls are affected by light intensity and the accumulation of specific carotenoids in fruit and flower chromoplasts is a highly, developmentally regulated process [PMID 12232210, 8485401]. Important carotenoids variations are observed during fruit ripening (for review, see [PMID 10205893]). Higher plant chloroplasts typically accumulate lutein, β-carotene, violaxanthin and neoxanthin in the thylakoid membrane-bound photosystems [PMID 1885603]. β-Carotene is generally found in the reaction center where it plays a critical photoprotective role by quenching triplet chlorophyll and singlet oxygen, and can undergo rapid degradation during photooxidation [Young93a]. Adjacent to the reaction centers, in the core complex proteins, β-carotene and lutein can be found [PMID 1885603, 8444169]. Finally, the surrounding antenna complexes contain xanthophylls (lutein, violaxanthin and neoxanthin) [PMID 1885603, 8444169]. In the chromoplasts of ripening fruits and flower petals, and in the chloroplasts of senescing leaves, the carotenoids are found in membranes or in oil bodies or other structures within the stroma.

About This Pathway

The epoxidation reaction of the xanthophyll cycle consists of the conversion of zeaxanthin to antheraxanthin and violaxanthin and is carried out by the zeaxanthin epoxidase. The isolated cDNA for this enzyme from tobacco was used to identify potential epoxidases of other plants. It has been demonstrated that in Arabidopsis plants defective in osmotic stress-regulated gene induction the LOS6/ABA1 gene encodes a zeaxanthin epoxidase that functions in ABA biosynthesis [PMID 11779861].
